WEB 2086
Homo sapiens, Comparative Toxicogenomics Database, MeSH C052518

Interactions in context:
- WEB 2086 inhibits the reaction [IL1B protein results in increased expression of TNF protein] (PMID 7575673)
- WEB 2086 binds to and results in decreased activity of PTAFR protein (PMID 8666909)
- [WEB 2086 binds to and results in decreased activity of PTAFR protein] which results in decreased susceptibility to lipoxin A4 (PMID 7602232)
